EC 1.3.7.12: red chlorophyll catabolite reductase (BRENDA) (part 3 of 3)
Reaction: primary fluorescent chlorophyll catabolite + 2 oxidized ferredoxin [iron-sulfur] cluster = red chlorophyll catabolite + 2 reduced ferredoxin [iron-sulfur] cluster + 2 H+

Protein in Festuca pratensis: gene RCCR [Hoertensteiner 1999]
Reaction and mechanism in Festuca pratensis: primary fluorescent chlorophyll catabolite + 2 oxidized ferredoxin [iron-sulfur] cluster = red chlorophyll catabolite + 2 reduced ferredoxin [iron-sulfur] cluster + 2 H+ (reaction pathway overview) [Hoertensteiner 1999]
Natural substrates and products in Festuca pratensis: red chlorophyll catabolite + 2 reduced ferredoxin [iron-sulfur] cluster + 2 H+ -> primary fluorescent chlorophyll catabolite + 2 oxidized ferredoxin [iron-sulfur] cluster [Hoertensteiner 1999]
Substrates and products in Festuca pratensis: red chlorophyll catabolite + 2 reduced ferredoxin [iron-sulfur] cluster + 2 H+ -> primary fluorescent chlorophyll catabolite + 2 oxidized ferredoxin [iron-sulfur] cluster (stereospecificity towards reduction of C1) [Hoertensteiner 1999]
Cofactors in Festuca pratensis: Ferredoxin [Hoertensteiner 1999]
Metals and ions in Festuca pratensis: Fe2+ (in iron sulfur cluster) [Hoertensteiner 1999]; iron sulfur cluster [Hoertensteiner 1999]
Inhibitors (-) in Festuca pratensis: O2 (RCC reductase is sensitive towards oxygen, in vitro primary fluorescent chlorophyll catabolite formation from red chlorophyll catabolite occurs only under anoxic conditions) [Hoertensteiner 1999]
Function in Festuca pratensis: evolution (RCC reductase activity can be demonstrated in mono- as well as in dicotyledons, and is also found in pteridophytes and gymnosperms. Within a plant family RCC reductases from different genera and species have the same stereospecificity) [Hoertensteiner 1999]; metabolism (leaf senescence is accompanied by the metabolism of chlorophyll (Chl) to nonfluorescent catabolites (NCCs). The pathway of Chl degradation comprises several reactions and includes the occurrence of intermediary catabolites. After removal of phytol and the central Mg atom from Chl by chlorophyllase and Mg dechelatase, respectively, the porphyrin macrocycle of pheophorbide (Pheide) a is cleaved. This two-step reaction is catalyzed by Pheide a oxygenase and RCC reductase and yields a primary fluorescent catabolite (pFCC). After hydroxylation and additional species-specific modifications, FCCs are tautomerized nonenzymically to NCCs inside the vacuole) [Hoertensteiner 1999]; in contrast to the enzyme's O2 sensitivity, the coupled in vitro assay (formation of pFCC from Pheide a) requires oxygen for incorporation into the substrate. In the metabolic channelling of the two partial reactions, PaO creates an oxygen-depleted microenvironment which allows the action of RCC reductase [Hoertensteiner 1999]
Localisation in Festuca pratensis: chloroplast stroma (RCC reductase is a soluble protein of the stroma) [Hoertensteiner 1999]; gerontoplast stroma (RCC reductase is a soluble protein of the stroma) [Hoertensteiner 1999]
Source tissue in Festuca pratensis: leaf (senescent) [Hoertensteiner 1999]
Oxidation stability in Festuca pratensis: RCC reductase is sensitive towards oxygen, in vitro primary fluorescent chlorophyll catabolite formation from red chlorophyll catabolite occurs only under anoxic conditions [Hoertensteiner 1999]
Names used in Festuca pratensis: RCC reductase [Hoertensteiner 1999]

Protein in Spinacia oleracea: studied in [Hörtensteiner 2006, Hörtensteiner 2000]
Natural substrates and products in Spinacia oleracea: red chlorophyll catabolite + 2 reduced ferredoxin [iron-sulfur] cluster + 2 H+ -> primary fluorescent chlorophyll catabolite + 2 oxidized ferredoxin [iron-sulfur] cluster [Hörtensteiner 2000]
Substrates and products in Spinacia oleracea: spinach RCCR produces the C1 isomer pFCC-2 [Hörtensteiner 2006]; when heterologous combinations of PaO and RCCR are tested, the type of primary fluorescent chlorophyll catabolite turns out to be invariably determined by the source of RCCR, i.e. the slightly more polar pFCC-1 or the less polar pFCC-2 [Hörtensteiner 2000]
Cofactors in Spinacia oleracea: Ferredoxin [Hörtensteiner 2000]
Function in Spinacia oleracea: evolution (evolutionary tree of vascular plants based on analysis of several molecular data sets for enzymes RCCR, overview. RCCR-1 appears to have evolved independently in some unrelated lineages. It has a restricted phylogenetic distribution and most likely represents recent derivations from RCC-2. Two forms of primary fluorescent chlorophyll catabolite, pFCC, are found in plants, the slightly more polar pFCC-1 or the less polar pFCC-2. A third form, pFCC-3 is found only in basal pteridophytes and in some gymnosperms, it seems to be produced by an ancestral type of RCCR. RCCR-1 appears to have evolved independently in some unrelated lineages. It has a restricted phylogenetic distribution and most likely represents recent derivations from RCCR-2. The situation within monocots appears to be quite clear cut. All the grasses and Carex tested are characterized by type 1 of RCCR, all other monocots produce pFCC-2) [Hörtensteiner 2000]
Localisation in Spinacia oleracea: gerontoplast [Hörtensteiner 2000]
Source tissue in Spinacia oleracea: leaf (primary leaves of barley which had been induced to senesce in permanent darkness for 3 days. RCCR is a constitutive enzyme which is not only present in senescent leaves but also at other stages of leaf development) [Hörtensteiner 2000]
Variants in Spinacia oleracea: in the homologous system with both components from barley leaves, the slightly more polar pFCC-1 is produced, whereas the combination of barley membranes with soluble protein from spinach yields the less polar pFCC-2 [Hörtensteiner 2000]
Names used in Spinacia oleracea: RCC reductase [Hörtensteiner 2006, Hörtensteiner 2000]; RCCR [Hörtensteiner 2006]; red Chl catabolite reductase [Hörtensteiner 2006]

Protein in Cleome graveolens / Tropaeolum majus: studied in [Hörtensteiner 2000]
Natural substrates and products in Cleome graveolens / Tropaeolum majus: red chlorophyll catabolite + 2 reduced ferredoxin [iron-sulfur] cluster + 2 H+ -> primary fluorescent chlorophyll catabolite + 2 oxidized ferredoxin [iron-sulfur] cluster [Hörtensteiner 2000]
Substrates and products in Cleome graveolens / Tropaeolum majus: when heterologous combinations of PaO and RCCR are tested, the type of primary fluorescent chlorophyll catabolite turns out to be invariably determined by the source of RCCR, i.e. the slightly more polar pFCC-1 or the less polar pFCC-2 [Hörtensteiner 2000]; red chlorophyll catabolite + 2 reduced ferredoxin [iron-sulfur] cluster + 2 H+ -> primary fluorescent chlorophyll catabolite + 2 oxidized ferredoxin [iron-sulfur] cluster (product: catabolite pFCC-0, possible representing a modified version of either pFCC-1 or -2) [Hörtensteiner 2000]
Cofactors in Cleome graveolens / Tropaeolum majus: Ferredoxin [Hörtensteiner 2000]
Function in Cleome graveolens / Tropaeolum majus: evolution (evolutionary tree of vascular plants based on analysis of several molecular data sets for enzymes RCCR, overview. RCCR-1 appears to have evolved independently in some unrelated lineages. It has a restricted phylogenetic distribution and most likely represents recent derivations from RCC-2. Two forms of primary fluorescent chlorophyll catabolite, pFCC, are found in plants, the slightly more polar pFCC-1 or the less polar pFCC-2. A third form, pFCC-3 is found only in basal pteridophytes and in some gymnosperms, it seems to be produced by an ancestral type of RCCR. RCCR-1 appears to have evolved independently in some unrelated lineages. It has a restricted phylogenetic distribution and most likely represents recent derivations from RCCR-2. The situation within monocots appears to be quite clear cut. All the grasses and Carex tested are characterized by type 1 of RCCR, all other monocots produce pFCC-2) [Hörtensteiner 2000]
Localisation in Cleome graveolens / Tropaeolum majus: gerontoplast [Hörtensteiner 2000]; gerontoplast (membrane) [Hörtensteiner 2000]; membrane [Hörtensteiner 2000]
Source tissue in Cleome graveolens / Tropaeolum majus: leaf (the enzyme is not only present in senescent leaves but also at other stages of leaf development) [Hörtensteiner 2000]; leaf (enzyme RCCR is a constitutive enzyme which is not only present in senescent leaves but also at other stages of leaf development) [Hörtensteiner 2000]
Names used in Cleome graveolens / Tropaeolum majus: RCC reductase [Hörtensteiner 2000]

Protein in Equisetum sp. / Selaginella sp.: studied in [Hörtensteiner 2000]
Natural substrates and products in Equisetum sp. / Selaginella sp.: red chlorophyll catabolite + 2 reduced ferredoxin [iron-sulfur] cluster + 2 H+ -> primary fluorescent chlorophyll catabolite + 2 oxidized ferredoxin [iron-sulfur] cluster [Hörtensteiner 2000]
Substrates and products in Equisetum sp. / Selaginella sp.: when heterologous combinations of PaO and RCCR are tested, the type of primary fluorescent chlorophyll catabolite turns out to be invariably determined by the source of RCCR, i.e. the slightly more polar pFCC-1 or the less polar pFCC-2 [Hörtensteiner 2000]; red chlorophyll catabolite + 2 reduced ferredoxin [iron-sulfur] cluster + 2 H+ -> primary fluorescent chlorophyll catabolite + 2 oxidized ferredoxin [iron-sulfur] cluster (product: catabolite pFCC-3) [Hörtensteiner 2000]
Cofactors in Equisetum sp. / Selaginella sp.: Ferredoxin [Hörtensteiner 2000]
Function in Equisetum sp. / Selaginella sp.: evolution (evolutionary tree of vascular plants based on analysis of several molecular data sets for enzymes RCCR, overview. RCCR-1 appears to have evolved independently in some unrelated lineages. It has a restricted phylogenetic distribution and most likely represents recent derivations from RCC-2. Two forms of primary fluorescent chlorophyll catabolite, pFCC, are found in plants, the slightly more polar pFCC-1 or the less polar pFCC-2. A third form, pFCC-3 is found only in basal pteridophytes and in some gymnosperms, it seems to be produced by an ancestral type of RCCR. RCCR-1 appears to have evolved independently in some unrelated lineages. It has a restricted phylogenetic distribution and most likely represents recent derivations from RCCR-2. The situation within monocots appears to be quite clear cut. All the grasses and Carex tested are characterized by type 1 of RCCR, all other monocots produce pFCC-2) [Hörtensteiner 2000]
Localisation in Equisetum sp. / Selaginella sp.: gerontoplast [Hörtensteiner 2000]; gerontoplast (membrane) [Hörtensteiner 2000]; membrane [Hörtensteiner 2000]
Source tissue in Equisetum sp. / Selaginella sp.: leaf (the enzyme is not only present in senescent leaves but also at other stages of leaf development) [Hörtensteiner 2000]; leaf (enzyme RCCR is a constitutive enzyme which is not only present in senescent leaves but also at other stages of leaf development) [Hörtensteiner 2000]
Names used in Equisetum sp. / Selaginella sp.: RCC reductase [Hörtensteiner 2000]

Protein in Cycas sp.: studied in [Hörtensteiner 2000]
Natural substrates and products in Cycas sp.: red chlorophyll catabolite + 2 reduced ferredoxin [iron-sulfur] cluster + 2 H+ -> primary fluorescent chlorophyll catabolite + 2 oxidized ferredoxin [iron-sulfur] cluster [Hörtensteiner 2000]
Substrates and products in Cycas sp.: when heterologous combinations of PaO and RCCR are tested, the type of primary fluorescent chlorophyll catabolite turns out to be invariably determined by the source of RCCR, i.e. the slightly more polar pFCC-1 or the less polar pFCC-2 [Hörtensteiner 2000]; red chlorophyll catabolite + 2 reduced ferredoxin [iron-sulfur] cluster + 2 H+ -> primary fluorescent chlorophyll catabolite + 2 oxidized ferredoxin [iron-sulfur] cluster (product: catabolite pFCC-3) [Hörtensteiner 2000]
Cofactors in Cycas sp.: Ferredoxin [Hörtensteiner 2000]
Function in Cycas sp.: evolution (evolutionary tree of vascular plants based on analysis of several molecular data sets for enzymes RCCR, overview. RCCR-1 appears to have evolved independently in some unrelated lineages. It has a restricted phylogenetic distribution and most likely represents recent derivations from RCC-2. Two forms of primary fluorescent chlorophyll catabolite, pFCC, are found in plants, the slightly more polar pFCC-1 or the less polar pFCC-2. A third form, pFCC-3 is found only in basal pteridophytes and in some gymnosperms, it seems to be produced by an ancestral type of RCCR. RCCR-1 appears to have evolved independently in some unrelated lineages. It has a restricted phylogenetic distribution and most likely represents recent derivations from RCCR-2. The situation within monocots appears to be quite clear cut. All the grasses and Carex tested are characterized by type 1 of RCCR, all other monocots produce pFCC-2) [Hörtensteiner 2000]
Localisation in Cycas sp.: gerontoplast [Hörtensteiner 2000]; membrane [Hörtensteiner 2000]
Source tissue in Cycas sp.: leaf (the enzyme is not only present in senescent leaves but also at other stages of leaf development) [Hörtensteiner 2000]; leaf (enzyme RCCR is a constitutive enzyme which is not only present in senescent leaves but also at other stages of leaf development) [Hörtensteiner 2000]
Names used in Cycas sp.: RCC reductase [Hörtensteiner 2000]

Protein in Lolium temulentum: studied in [Roca 2004]
Natural substrates and products in Lolium temulentum: red chlorophyll catabolite + 2 reduced ferredoxin [iron-sulfur] cluster + 2 H+ -> primary fluorescent chlorophyll catabolite + 2 oxidized ferredoxin [iron-sulfur] cluster [Roca 2004]
Cofactors in Lolium temulentum: Ferredoxin [Roca 2004]
Function in Lolium temulentum: physiological function (the enzyme is involved in chlorophyll catabolism in leaf senescence. Chlorophyll catabolism occurs throughout the plant life-cycle and is highly sensitive to both biotic and abiotic stresses) [Roca 2004]
Localisation in Lolium temulentum: chloroplast (stroma) [Roca 2004]; soluble [Roca 2004]
Source tissue in Lolium temulentum: leaf (senescent) [Roca 2004]
Variants in Lolium temulentum: introduction of the stay-green gene from Festuca pratensis enzyme activity related to chlorophyll catabolism are analyzed in senescing leaves of wild-type Lolium temulentum and compared with mutant stay line leaves. During senescence of wild-type leaves chlorophylls a and b are continuously catabolised to colourless products and no other derivatives are observed, whereas in mutant stay-green leaves there is an accumulation of dephytylated and oxidised catabolites including chlorophyllide a, phaeophorbide a and 132 OH-chlorophyllide a. Pigment analysis, overview. The stay-green phenotype is not due to a mutation in RCCR in Lolium temulentum [Roca 2004]
Temperature optimum in Lolium temulentum: 25 °C (assay at) [Roca 2004]
Names used in Lolium temulentum: RCC reductase [Roca 2004]; RCCR [Roca 2004]

Protein in Solanum lycopersicum: studied in [Hörtensteiner 2006, Hörtensteiner 2000]
Natural substrates and products in Solanum lycopersicum: with tomato RCCR, the C1 isomer pFCC-2 is formed [Hörtensteiner 2006]
Localisation in Solanum lycopersicum: gerontoplast (membrane) [Hörtensteiner 2000]; membrane [Hörtensteiner 2000]
Source tissue in Solanum lycopersicum: leaf (the enzyme is not only present in senescent leaves but also at other stages of leaf development) [Hörtensteiner 2000]
Variants in Solanum lycopersicum: chimeric RCCRs composed of portions of the Arabidopsis and the tomato proteins are expressed in Escherichia coli [Hörtensteiner 2006]
Cloning in Solanum lycopersicum: chimeric RCCRs composed of portions of the Arabidopsis and the tomato proteins are expressed in Escherichia coli [Hörtensteiner 2006]
Names used in Solanum lycopersicum: RCC reductase [Hörtensteiner 2006]; RCCR [Hörtensteiner 2006]; red Chl catabolite reductase [Hörtensteiner 2006]

Protein in Parachlorella kessleri: gene RCCR [Hoertensteiner 1999]
Reaction and mechanism in Parachlorella kessleri: primary fluorescent chlorophyll catabolite + 2 oxidized ferredoxin [iron-sulfur] cluster = red chlorophyll catabolite + 2 reduced ferredoxin [iron-sulfur] cluster + 2 H+ (reaction pathway overview) [Hoertensteiner 1999]
Natural substrates and products in Parachlorella kessleri: red chlorophyll catabolite + 2 reduced ferredoxin [iron-sulfur] cluster + 2 H+ -> primary fluorescent chlorophyll catabolite + 2 oxidized ferredoxin [iron-sulfur] cluster (in Chlorella, the release of red pigments is correlated with the loss of chlorophyll only if the cells are kept in the dark. These pigments are neither produced in light-grown cells nor in the dark if a source of nitrogen is provided) [Hoertensteiner 1999]
Substrates and products in Parachlorella kessleri: red chlorophyll catabolite + 2 reduced ferredoxin [iron-sulfur] cluster + 2 H+ -> primary fluorescent chlorophyll catabolite + 2 oxidized ferredoxin [iron-sulfur] cluster [Hoertensteiner 1999]
Cofactors in Parachlorella kessleri: Ferredoxin [Hoertensteiner 1999]
Metals and ions in Parachlorella kessleri: Fe2+ (in iron sulfur cluster) [Hoertensteiner 1999]; iron sulfur cluster [Hoertensteiner 1999]
Function in Parachlorella kessleri: metabolism (leaf senescence is accompanied by the metabolism of chlorophyll (Chl) to nonfluorescent catabolites (NCCs). The pathway of Chl degradation comprises several reactions and includes the occurrence of intermediary catabolites. After removal of phytol and the central Mg atom from Chl by chlorophyllase and Mg dechelatase, respectively, the porphyrin macrocycle of pheophorbide (Pheide) a is cleaved. This two-step reaction is catalyzed by Pheide a oxygenase and RCC reductase and yields a primary fluorescent catabolite (pFCC). After hydroxylation and additional species-specific modifications, in Chlorella, the final degradation products of chlorophyll are excreted into the surrounding medium, whereas in higher plants they are deposited in the vacuoles of mesophyll cells. Occurrence of catabolites of both Chl a and b in Chlorella. In Chlorella porphyrin cleavage does not require the joint action of a monooxygenase and a reductase as is the case in higher plants) [Hoertensteiner 1999]
Source tissue in Parachlorella kessleri: cell culture (in Chlorella, the release of red pigments is correlated with the loss of chlorophyll only if the cells are kept in the dark. These pigments are neither produced in light-grown cells nor in the dark if a source of nitrogen is provided) [Hoertensteiner 1999]
Names used in Parachlorella kessleri: RCC reductase [Hoertensteiner 1999]

Protein in Angiopteris / Psilotum / Taxus baccata: studied in [Hörtensteiner 2000]
Natural substrates and products in Angiopteris / Psilotum / Taxus baccata: red chlorophyll catabolite + 2 reduced ferredoxin [iron-sulfur] cluster + 2 H+ -> primary fluorescent chlorophyll catabolite + 2 oxidized ferredoxin [iron-sulfur] cluster [Hörtensteiner 2000]
Substrates and products in Angiopteris / Psilotum / Taxus baccata: when heterologous combinations of PaO and RCCR are tested, the type of primary fluorescent chlorophyll catabolite turns out to be invariably determined by the source of RCCR, i.e. the slightly more polar pFCC-1 or the less polar pFCC-2 [Hörtensteiner 2000]; red chlorophyll catabolite + 2 reduced ferredoxin [iron-sulfur] cluster + 2 H+ -> primary fluorescent chlorophyll catabolite + 2 oxidized ferredoxin [iron-sulfur] cluster (product: catabolite pFCC-3) [Hörtensteiner 2000]
Cofactors in Angiopteris / Psilotum / Taxus baccata: Ferredoxin [Hörtensteiner 2000]
Function in Angiopteris / Psilotum / Taxus baccata: evolution (evolutionary tree of vascular plants based on analysis of several molecular data sets for enzymes RCCR, overview. RCCR-1 appears to have evolved independently in some unrelated lineages. It has a restricted phylogenetic distribution and most likely represents recent derivations from RCC-2. Two forms of primary fluorescent chlorophyll catabolite, pFCC, are found in plants, the slightly more polar pFCC-1 or the less polar pFCC-2. A third form, pFCC-3 is found only in basal pteridophytes and in some gymnosperms, it seems to be produced by an ancestral type of RCCR. RCCR-1 appears to have evolved independently in some unrelated lineages. It has a restricted phylogenetic distribution and most likely represents recent derivations from RCCR-2. The situation within monocots appears to be quite clear cut. All the grasses and Carex tested are characterized by type 1 of RCCR, all other monocots produce pFCC-2) [Hörtensteiner 2000]
Localisation in Angiopteris / Psilotum / Taxus baccata: gerontoplast [Hörtensteiner 2000]
Source tissue in Angiopteris / Psilotum / Taxus baccata: leaf (enzyme RCCR is a constitutive enzyme which is not only present in senescent leaves but also at other stages of leaf development) [Hörtensteiner 2000]
Names used in Angiopteris / Psilotum / Taxus baccata: RCC reductase [Hörtensteiner 2000]

Protein in Euptelea / Ginkgo biloba / Metasequoia: studied in [Hörtensteiner 2000]
Natural substrates and products in Euptelea / Ginkgo biloba / Metasequoia: red chlorophyll catabolite + 2 reduced ferredoxin [iron-sulfur] cluster + 2 H+ -> primary fluorescent chlorophyll catabolite + 2 oxidized ferredoxin [iron-sulfur] cluster [Hörtensteiner 2000]
Substrates and products in Euptelea / Ginkgo biloba / Metasequoia: when heterologous combinations of PaO and RCCR are tested, the type of primary fluorescent chlorophyll catabolite turns out to be invariably determined by the source of RCCR, i.e. the slightly more polar pFCC-1 or the less polar pFCC-2 [Hörtensteiner 2000]
Cofactors in Euptelea / Ginkgo biloba / Metasequoia: Ferredoxin [Hörtensteiner 2000]
Inhibitors (-) in Euptelea / Ginkgo biloba / Metasequoia: inactivation of RCCR by secondary compounds during tissue homogenization [Hörtensteiner 2000]
Function in Euptelea / Ginkgo biloba / Metasequoia: evolution (evolutionary tree of vascular plants based on analysis of several molecular data sets for enzymes RCCR, overview. Two forms of primary fluorescent chlorophyll catabolite, pFCC, are found in plants, the slightly more polar pFCC-1 or the less polar pFCC-2. A third form, pFCC-3 is found only in basal pteridophytes and in some gymnosperms, it seems to be produced by an ancestral type of RCCR. RCCR-1 appears to have evolved independently in some unrelated lineages. It has a restricted phylogenetic distribution and most likely represents recent derivations from RCCR-2. The situation within monocots appears to be quite clear cut. All the grasses and Carex tested are characterized by type 1 of RCCR, all other monocots produce pFCC-2) [Hörtensteiner 2000]
Localisation in Euptelea / Ginkgo biloba / Metasequoia: gerontoplast [Hörtensteiner 2000]
Source tissue in Euptelea / Ginkgo biloba / Metasequoia: leaf (enzyme RCCR is a constitutive enzyme which is not only present in senescent leaves but also at other stages of leaf development) [Hörtensteiner 2000]
Names used in Euptelea / Ginkgo biloba / Metasequoia: RCC reductase [Hörtensteiner 2000]

Protein in Picea: studied in [Hörtensteiner 2000]
Natural substrates and products in Picea: red chlorophyll catabolite + 2 reduced ferredoxin [iron-sulfur] cluster + 2 H+ -> primary fluorescent chlorophyll catabolite + 2 oxidized ferredoxin [iron-sulfur] cluster [Hörtensteiner 2000]
Substrates and products in Picea: when heterologous combinations of PaO and RCCR are tested, the type of primary fluorescent chlorophyll catabolite turns out to be invariably determined by the source of RCCR, i.e. the slightly more polar pFCC-1 or the less polar pFCC-2 [Hörtensteiner 2000]
Cofactors in Picea: Ferredoxin [Hörtensteiner 2000]
Function in Picea: evolution (evolutionary tree of vascular plants based on analysis of several molecular data sets for enzymes RCCR, overview. Two forms of primary fluorescent chlorophyll catabolite, pFCC, are found in plants, the slightly more polar pFCC-1 or the less polar pFCC-2. A third form, pFCC-3 is found only in basal pteridophytes and in some gymnosperms, it seems to be produced by an ancestral type of RCCR. RCCR-1 appears to have evolved independently in some unrelated lineages. It has a restricted phylogenetic distribution and most likely represents recent derivations from RCCR-2. The situation within monocots appears to be quite clear cut. All the grasses and Carex tested are characterized by type 1 of RCCR, all other monocots produce pFCC-2) [Hörtensteiner 2000]
Localisation in Picea: gerontoplast [Hörtensteiner 2000]
Source tissue in Picea: leaf (enzyme RCCR is a constitutive enzyme which is not only present in senescent leaves but also at other stages of leaf development) [Hörtensteiner 2000]
Names used in Picea: RCC reductase [Hörtensteiner 2000]; RCCR-2 [Hörtensteiner 2000]

Protein in Brassica rapa: RCCR (G0YWA4) (var. parachinensis) [Zhang 2011]
Function in Brassica rapa: physiological function (the expression of BrPPH, BrPAO and BrRCCR, and the activity of Mg-dechelatase is closely associated with the chlorophyll degradation during the leaf senescence process in harvested Chinese flowering cabbages under dark conditions) [Zhang 2011]
Expression in Brassica rapa: down-regulated (downregulation of expression of chlorophyll degradation related genes, pheophytinase (BrPPH), pheophorbide a oxygenase (BrPAO), and RCC reductase (RCCR) by 6-benzyl aminopurine. After 7 days, leaves in 6-BA treatment display lightly yellowing, while the entire cabbages, except for the young leaves at the top, in control leaves turn yellow) [Zhang 2011]; up-regulated (Chl degradation in ethylene-treated cabbage is faster than it is in control leaves, strong activation in the expression of the enzyme, as well as of the other two chlorophyll degradation related genes, pheophytinase (BrPPH) and pheophorbide a oxygenase (BrPAO), in control and ethylene-treated leaves. After 7 days, leavese the entire cabbages, except for the young leaves at the top, in control and ethylene treatment turn yellow) [Zhang 2011]
Source tissue in Brassica rapa: leaf [Zhang 2011]
Cloning in Brassica rapa: gene RCCR, cloned from leaves, quantitative enzyme expression analysis [Zhang 2011]
Names used in Brassica rapa: BrRCCR [Zhang 2011]; red Chl catabolite reductase [Zhang 2011]; red chlorophyll catabolite reductase [Zhang 2011]

Protein in Brassica oleracea: var. Italica, cv. Youxiu [Wu 2021]
Function in Brassica oleracea: malfunction (melatonin treatment significantly suppresses the RCCR expression, which reduces the enzyme activity in melatonin-treated florets compared to levels in control florets throughout the whole storage) [Wu 2021]; metabolism (enzyme RCCR is involved in chlorophyll catabolism) [Wu 2021]
Expression in Brassica oleracea: down-regulated (melatonin treatment significantly suppresses the RCCR expression, which reduces the enzyme activity in melatonin-treated florets compared to levels in control florets throughout the whole storage) [Wu 2021]
Localisation in Brassica oleracea: chloroplast [Wu 2021]
Source tissue in Brassica oleracea: floret [Wu 2021]
Names used in Brassica oleracea: BoRCCR [Wu 2021]; RCCR [Wu 2021]

Protein in Malus domestica: studied in [Lv 2020]
Function in Malus domestica: metabolism (effects of ethylene on the expression of Chl catabolic genes (CCGs) of apple peel during ripening after treating harvested commercial mature apples with 1-methylcyclopropene (1-MCP): 1-MCP treatment leads to a delayed climacteric peak of respiration and ethylene production, exhibiting higher Chl content and hue angle compared to untreated fruit during ripening. Lower quantities of pheophorbide a oxygenase (PAO), pheophytinase (PPH) and red Chl catabolite reductase (RCCR) are also observed in peel tissues under 1-MCP treatment during ripening. Quantitative real-time polymerase chain reaction reveals that the expression of CCGs, except for MdNYE1a, increases at different degrees upon ripening. Meanwhile, the apples treated with 1-MCP present a downregulated expression of MdRCCR2, MdNYC1, MdNYC3 and MdNOL2 and a fluctuating expression of MdNYE1a, MdPPH1, MdPAO6, MdPAO8 and MdHCAR compared with the controls during ripening. Regulatory role of ethylene in the Chl degradation pathway of apple peel during ripening) [Lv 2020]
Expression in Malus domestica: down-regulated (ethylene and 1-methylcyclopropene (1-MCP) treatment downregulate red Chl catabolite reductase (RCCR) in peel tissues during ripening, quantitative real-time polymerase chain reaction reveals that the expression of CCGs, except for MdNYE1a, increases at different degrees upon ripening. The apples treated with 1-MCP present a downregulated expression of MdRCCR2, MdNYC1, MdNYC3 and MdNOL2 and a fluctuating expression of MdNYE1a, MdPPH1, MdPAO6, MdPAO8 and MdHCAR compared with the controls during ripening) [Lv 2020]
Source tissue in Malus domestica: exocarp [Lv 2020]; fruit [Lv 2020]
Names used in Malus domestica: RCCR [Lv 2020]; red Chl catabolite reductase [Lv 2020]

Protein in Carex / Taxus sp.: studied in [Hörtensteiner 2000]
Localisation in Carex / Taxus sp.: gerontoplast (membrane) [Hörtensteiner 2000]; membrane [Hörtensteiner 2000]
Source tissue in Carex / Taxus sp.: leaf (the enzyme is not only present in senescent leaves but also at other stages of leaf development) [Hörtensteiner 2000]

References:
[Hörtensteiner 2006] Hörtensteiner, S. Chlorophyll degradation during senescence (2006), Annu. Rev. Plant Biol., 57, 55-77.
[Hörtensteiner 2000] Hörtensteiner, S.; Rodoni, S.; Schellenberg, M.; Vicentini, F.; Nandi, O.I.; Qui, Y.L.; Matile, P. Evolution of chlorophyll degradation: the significance of RCC reductase (2000), Plant Biol., 2, 63-67.
[Hoertensteiner 1999] Hoertensteiner, S. Chlorophyll breakdown in higher plants and algae (1999), Cell. Mol. Life Sci., 56, 330-347.
[Zhang 2011] Zhang, X.; Zhang, Z.; Li, J.; Wu, L.; Guo, J.; Ouyang, L.; Xia, Y.; Huang, X.; Pang, X. Correlation of leaf senescence and gene expression/activities of chlorophyll degradation enzymes in harvested Chinese flowering cabbage (Brassica rapa var. parachinensis) (2011), J. Plant Physiol., 168, 2081-2087.
[Roca 2004] Roca, M.; James, C.; Pruzinska, A.; Hoertensteiner, S.; Thomas, H.; Ougham, H. Analysis of the chlorophyll catabolism pathway in leaves of an introgression senescence mutant of Lolium temulentum (2004), Phytochemistry, 65, 1231-1238.
[Lv 2020] Lv, J.; Zhang, M.; Bai, L.; Han, X.; Ge, Y.; Wang, W.; Li, J. Effects of 1-methylcyclopropene (1-MCP) on the expression of genes involved in the chlorophyll degradation pathway of apple fruit during storage (2020), Food Chem., 308, 125707 .
[Wu 2021] Wu, C.; Cao, S.; Xie, K.; Chi, Z.; Wang, J.; Wang, H.; Wei, Y.; Shao, X.; Zhang, C.; Xu, F.; Gao, H. Melatonin delays yellowing of broccoli during storage by regulating chlorophyll catabolism and maintaining chloroplast ultrastructure (2021), Postharvest Biol. Technol., 172, 111378 .